Organism: Homo sapiens
Source: Wang, function

Members (154):
ACVRL1, ADORA1, ADORA2A, ADRA1A, ADRA2A, ADRB2, AGTR2, AR, BDKRB1, BMPR1A, BMPR1B, BMPR2, CD19, CD28, CD36, CD3E, CD4, CD44, CD8A, CHRM1, CHRM2, CHRM4, CHRNA7, CHRNE, CNR1, CNR2, CSF1R, CSF2RB, DLL1, DRD1, DRD2, DRD3, EFNB2, EGFR, EPOR, EPS15, ERBB2, ESR1, F2R, F2RL1, FAS, FCER1A, FGFR3, FRS2, FZD1, FZD2, FZD4, FZD5, FZD6, FZD7
FZD8, FZD9, GABBR1, GABRA1, GHR, GLRA1, GPR182, GRIN2A, GRM1, GRM7, HTR1A, HTR2A, HTR2C, HTR4, IFNAR1, IFNGR1, IGF1R, IL12RB2, IL13RA1, IL13RA2, IL1R1, IL2RG, IL4R, IL6R, IL6ST, INSR, ITGA6, ITGA9, ITGB4, ITPR1, KDR, KIR2DL1, KIT, KLRK1, LEPR, LPAR2, LPL, LRP1, LRP5, LRP8, MACROD1, MAP3K13, MDFI, MST1R, MUSK, NCR1, NGFR, NOTCH3, NOTCH4, NTRK1
NTRK2, OPRD1, OPRK1, OPRL1, OPRM1, PAWR, PDGFRA, PDGFRB, PLCG1, PPARA, PPARD, PPARG, PSEN1, PTAFR, PTCH1, PTCH2, PTPRN, PTPRO, PTPRR, PTPRU, RAC1, RAPGEF5, RBP1, RPSA, SDC1, SLC52A2, SRPRA, SSTR1, SSTR2, TAX1BP3, TGFB1I1, TGFBR1, TGFBR2, TGFBR3, TGFBRAP1, TLR1, TLR10, TLR2, TLR3, TLR4, TLR5, TLR6, TLR7, TLR8, TLR9, TNFRSF10A, TNFRSF10B, TNFRSF1A, TNFRSF1B, TNFRSF25
TNFRSF6B, TNFRSF9, VLDLR, ZFYVE9

Category: Receptor